Possible Homo sapiens genes, matched automatically to the figure's text: CDC34, SKP1, CD2

Caption: Cadmium-induced regulation of SCFMet30. Cadmium leads to dissociation of Met30 from the SCF-core by preventing the Met30/Skp1 interaction and blocks Met4 ubiquitination. The resulting activation of Met4 induces synthesis of sulfur amino acids and glutathione as well as a process called isozyme switching, which is part of the sulfur sparing response. Cadmium also leads to activation of three independent cell cycle arrest pathways. The Met4/Met32-dependend and the Mec1/Rad53-dependent pathways, as well as one so far unidentified pathway, which was indicated by genetic results.
Paper: The yeast ubiquitin ligase SCFMet30: connecting environmental and intracellular conditions to cell division. Peter Kaiser, et al. Cell Div. 2006;1:16-16. PMC1579207, F3
Pathway figure: Cadmium-induced regulation of SCFMet30
